Compound: 2,4-Dinitrophenol
KEGG compound C02496

## Properties
  Formula: C6H4N2O5
  Exact mass: 184.0120
  Mol weight: 184.11

## Reactions
  2,4-Dinitroanisole + H2O <=> Methanol + 2,4-Dinitrophenol (R11189, EC 3.3.2.14)

## Cross-references
  CAS: 51-28-5
  PubChem: 5508
  ChEBI: 42017
  PDB-CCD: DNF[PDBj]
  NIKKAJI: J1.909G
